Organism: Homo sapiens

Regulation collected from pathway and interaction resources:
1. FOXP3 (Forkhead box protein P3) regulates transcription of [this gene product] [HTRIdb; PMID 20554955]

Intercellular roles and location: adhesion, cell adhesion, cell surface, intracellular, plasma membrane transmembrane, transmembrane, transmembrane predicted

Target: LRRN4CL
Identifier: Q8ND94
Protein name: LRRN4 C-terminal-like protein